big-endothelin (cpd28381) in ModelSEED biochemistry

Synonyms: big endothelin

MetaCyc big-endothelin

Consumed in:
- big-endothelin <=> Peptides + endothelin-1 (rxn18156, EC 3.4.24.71)
- H2O + big-endothelin <=> endothelin-1 + Peptides-holder (rxn45075, EC 3.4.24.71)